Curated chemical-gene interactions, Comparative Toxicogenomics Database
Organism: Homo sapiens

The compound results in decreased activity of protein:
- PLA2G2A, PLA2G5 (PMID 11741884)

Compound: indoxam (MeSH C119389)
